MNXR132931: reaction in the MetaNetX namespace

Reaction: 7H-purine (MNXM1102325) + NADP(+) (MNXM5) = xanthine (MNXM174) + NADPH (MNXM738702)
Not balanced or not checked.
Compounds:
- 7H-purine (MNXM1102325; chebi:17258), C5H4N4, charge 0, SMILES C1=NC=NC2=C1NC=N2
- NADP(+) (MNXM5; chebi:58349), C21H25N7O17P3, charge -3, SMILES NC(=O)C1=CC=C[N+]([C@@H]2O[C@H](COP(=O)([O-])OP(=O)([O-])OC[C@H]3O[C@@H](N4C=NC5=C4N=CN=C5N)[C@H](OP(=O)([O-])[O-])[C@@H]3O)[C@@H](O)[C@H]2O)=C1
- xanthine (MNXM174; chebi:17712), C5H4N4O2, charge 0, SMILES O=C1NC(=O)C2=C(NC=N2)N1
- NADPH (MNXM738702; chebi:57783), C21H26N7O17P3, charge -4, SMILES NC(=O)C1=CN([C@@H]2O[C@H](COP(=O)([O-])OP(=O)([O-])OC[C@H]3O[C@@H](N4C=NC5=C4N=CN=C5N)[C@H](OP(=O)([O-])[O-])[C@@H]3O)[C@@H](O)[C@H]2O)C=CC1

The same reaction in each source database:
- SABIO-RK 6764: NADP+ + Purine = H+ + NADPH + Xanthine
